# Fenticlor (USAN/INN)
KEGG drug D04164

[Properties]
* Formula: C12H8Cl2O2S
* Exact mass: 285.9622
* Mol weight: 287.16

[Efficacy]
* Anti-infective (topical)

[Cross-references]
* CAS: 97-24-5
* PubChem: 47206110
* LigandBox: D04164
* NIKKAJI: J4.947F
